Organism: Homo sapiens

Regulation collected from pathway and interaction resources:
- AR (Androgen receptor) regulates transcription of [this gene product] [HTRIdb; PMID 20610535]
- hsa-miR-494-3p targets the mRNA of [this gene product] [ncRDeathDB; PMID 25226615]
- hsa-miR-494-5p targets the mRNA of [this gene product] [ncRDeathDB; PMID 25226615]
- Binding partners, no direction known: ABI2 [HINT, HuRI; PMID 33961781]; SNAP23 [HINT, HPRD, SPIKE; PMID 21528130, 33961781, 16189514]

Intercellular roles and location: ecm, intracellular, secreted

Target: SCGN
Identifier: O76038
Protein name: Secretagogin